Ortholog: uncharacterized protein
KEGG ortholog K09945

Genes in model organisms
  Pseudomonas aeruginosa PAO1: PA3952
